Organism: Leifsonia xyli subsp. xyli (strain CTCB07)

Sub-pathway: AMP from ADP
Step 1 of 1: Adenylate kinase, gene adk (Lxx20130), UniProt Q6AD15, EC 2.7.4.3
  AMP + ATP = 2 ADP [RHEA:12973]
  Location: Cytoplasm
  Evidence for the pathway: by sequence model

Pathway: AMP biosynthesis via salvage pathway (purine metabolism) in Leifsonia xyli subsp. xyli (strain CTCB07).
